Msr1: innate immunity interactions
Curated in InnateDB. Organism: Mus musculus.

Complex of 3 interactors (physical association). comigration in non denaturing gel electrophoresis, dendritic cell, bone marrow, PMID 21460221
Msr1 interacts with Mertk (physical association). coimmunoprecipitation, macrophage, ascites, PMID 18511575
TRAF6 interacts with Msr1 (physical association). pull down, monocyte, peripheral blood, PMID 21460221
Traf6 interacts with Msr1 (physical association). anti bait coimmunoprecipitation, dendritic cell, bone marrow, PMID 21460221